Curated chemical-gene interactions, Comparative Toxicogenomics Database (part 3 of 3)
Organism: Homo sapiens

- the compound affects the reaction [KDM4A protein affects the reaction [[cobaltous chloride results in decreased abundance of Oxygen] inhibits the reaction [[erastin results in increased lipid oxidation] which results in increased abundance of Malondialdehyde]]], in Cervix Uteri, Cell Line, Tumor (PMID 38727079)
- the compound analog inhibits the reaction [[Auranofin results in increased lipid oxidation] which results in increased abundance of Malondialdehyde], in Epithelial Cells, Tumor Cells, Cultured, Spheroids, Cellular (PMID 38636790)
- the compound inhibits the reaction [1,3-dichloro-2-propanol results in increased lipid oxidation], in Hep G2 Cells (PMID 35870111)
- the compound inhibits the reaction [[1,3-dichloro-2-propanol results in increased lipid oxidation] which results in increased abundance of Malondialdehyde], in Hep G2 Cells (PMID 35870111)
- the compound inhibits the reaction [[1-nitropyrene affects lipid oxidation] which results in increased abundance of Malondialdehyde], in Trophoblasts, Cell Line, Transformed (PMID 37993079)
- the compound inhibits the reaction [[1-nitropyrene affects lipid oxidation] which results in increased abundance of Malondialdehyde], in Placenta, Cell Line, Tumor (PMID 37993079)
- the compound inhibits the reaction [[25-hydroxycholesterol results in increased lipid oxidation] which results in increased abundance of Lipid Peroxides], in Trophoblasts, Cell Line, Transformed (PMID 39197811)
- the compound inhibits the reaction [[Antimony Potassium Tartrate results in increased abundance of Antimony] which results in increased lipid oxidation], in PC12 Cells (PMID 39954839)
- the compound inhibits the reaction [[[Antimony Potassium Tartrate results in increased abundance of Antimony] which results in increased lipid oxidation] which results in increased abundance of Malondialdehyde], in PC12 Cells (PMID 39954839)
- the compound inhibits the reaction [[bisphenol A results in increased lipid oxidation] which results in increased abundance of Malondialdehyde], in Trophoblasts, Cell Line, Transformed (PMID 38326183)
- the compound inhibits the reaction [[darolutamide results in increased lipid oxidation] which results in increased abundance of Malondialdehyde], in Prostate, Cell Line, Tumor (PMID 39309439)
- the compound inhibits the reaction [[erastin results in increased lipid oxidation] which results in increased abundance of Malondialdehyde], in Lens, Crystalline, Epithelial Cells, Cell Line (PMID 37648051)
- the compound inhibits the reaction [[erastin results in increased lipid oxidation] which results in increased abundance of Malondialdehyde], in Cervix Uteri, Cell Line, Tumor (PMID 38727079)
- the compound inhibits the reaction [[erastin results in increased lipid oxidation] which results in increased abundance of Malondialdehyde], in HeLa Cells (PMID 38727079)
- the compound inhibits the reaction [[Firemaster BP-6 results in increased lipid oxidation] which results in increased abundance of Malondialdehyde], in Liver, Cell Line, Transformed (PMID 39934342)
- the compound inhibits the reaction [[lipopolysaccharide, E coli O55-B5 results in increased lipid oxidation] which results in increased abundance of Malondialdehyde], in Bronchi, Cell Line, Transformed (PMID 38454815)
- the compound inhibits the reaction [[ochratoxin A results in increased lipid oxidation] which results in increased abundance of Malondialdehyde], in Kidney Tubules, Proximal, Cell Line, Tumor (PMID 38896176)
- the compound inhibits the reaction [[sinpeinine A results in increased lipid oxidation] which results in increased abundance of Malondialdehyde], in HT29 Cells (PMID 39551424)
- the compound inhibits the reaction [[sinpeinine A results in increased lipid oxidation] which results in increased abundance of Malondialdehyde], in HCT116 Cells (PMID 39551424)
- the compound inhibits the reaction [[[sodium arsenite results in increased abundance of Arsenic] which results in increased lipid oxidation] which results in increased abundance of Malondialdehyde], in Kidney, Cell Line, Transformed (PMID 37879473)
- the compound promotes the reaction [[cobaltous chloride results in decreased abundance of Oxygen] inhibits the reaction [[erastin results in increased lipid oxidation] which results in increased abundance of Malondialdehyde]], in HeLa Cells (PMID 38727079)
- the compound promotes the reaction [[cobaltous chloride results in increased abundance of Oxygen] inhibits the reaction [[erastin results in increased lipid oxidation] which results in increased abundance of Malondialdehyde]], in Cervix Uteri, Cell Line, Tumor (PMID 38727079)
- the compound results in decreased lipid oxidation, in Kidney Tubules, Proximal, Cell Line, Tumor (PMID 38896176)
- [the compound results in decreased lipid oxidation] which results in decreased abundance of Malondialdehyde, in Kidney Tubules, Proximal, Cell Line, Tumor (PMID 38896176)
- the compound inhibits the reaction [beta-lapachone results in increased membrane lipid catabolic process], in Colon, Cell Line, Tumor (PMID 38218311)
- the compound inhibits the reaction [Cisplatin results in increased membrane lipid catabolic process], in Granulosa Cells, Cell Line, Tumor (PMID 38056807)
- the compound affects the reaction [[sodium arsenite results in increased abundance of Arsenic] which affects mitochondrion organization], in Kidney, Cell Line, Transformed, Mitochondria (PMID 37879473)
- the compound inhibits the reaction [[[Ropivacaine co-treated with Cisplatin] results in decreased mitochondrion organization] which results in decreased abundance of red dye CMXRos], in Colon, Cell Line, Tumor, Mitochondria (PMID 39053794)
- the compound inhibits the reaction [[[Ropivacaine results in increased susceptibility to Cisplatin] which results in decreased mitochondrion organization] which results in decreased abundance of red dye CMXRos], in Colon, Cell Line, Tumor, Mitochondria (PMID 39053794)
- the compound inhibits the reaction [sodium arsenite results in decreased mitochondrion organization], in Fetus, Hepatocytes, Cell Line, Mitochondria (PMID 32593899)
- the compound inhibits the reaction [tert-Butylhydroperoxide results in increased necrotic cell death], in Keratinocytes, Cell Line (PMID 28975372)
- the compound inhibits the reaction [isobavachalcone results in increased negative regulation of ATP biosynthetic process], in Hep G2 Cells, Mitochondria (PMID 38581191)
- the compound inhibits the reaction [Phosphorus analog results in increased negative regulation of cell migration], in Placenta, Extravillous Trophoblasts, Cell Line (PMID 38653377)
- the compound inhibits the reaction [1,3-dichloro-2-propanol results in increased negative regulation of cell population proliferation], in Hep G2 Cells (PMID 35870111)
- the compound inhibits the reaction [Acetaldehyde results in increased negative regulation of cell population proliferation], in Hep G2 Cells (PMID 35595033)
- the compound inhibits the reaction [Acetaldehyde results in increased negative regulation of cell population proliferation], in Hepatocytes, Cell Line (PMID 35595033)
- the compound inhibits the reaction [Doxorubicin results in increased negative regulation of cell population proliferation], in Myocytes, Cardiac, Hybrid Cells (PMID 34648132)
- the compound inhibits the reaction [Ethanol results in increased negative regulation of cell population proliferation], in Hep G2 Cells (PMID 35595033)
- the compound inhibits the reaction [Ethanol results in increased negative regulation of cell population proliferation], in Hepatocytes, Cell Line (PMID 35595033)
- the compound inhibits the reaction [METTL14 protein promotes the reaction [Doxorubicin results in increased negative regulation of cell population proliferation]], in Myocytes, Cardiac, Hybrid Cells (PMID 34648132)
- the compound inhibits the reaction [nickel monoxide results in increased negative regulation of cell population proliferation], in Respiratory Mucosa, Cell Line, Transformed (PMID 35061333)
- the compound results in increased negative regulation of ferroptosis, in Mammary Glands, Human, Cell Line, Tumor (PMID 35234341)
- the compound results in increased negative regulation of ferroptosis, in Liver, Cell Line (PMID 35595033)
- the compound results in increased negative regulation of ferroptosis, in Hep G2 Cells (PMID 35595033)
- the compound inhibits the reaction [Antimony results in increased negative regulation of glutathione biosynthetic process], in Kidney Cortex, Kidney Tubules, Proximal, Epithelial Cells, Cell Line (PMID 38097005)
- the compound inhibits the reaction [isobavachalcone results in increased negative regulation of glutathione biosynthetic process], in Hep G2 Cells (PMID 38581191)
- the compound inhibits the reaction [1,3-dichloro-2-propanol results in increased negative regulation of mitochondrial membrane potential], in Hep G2 Cells (PMID 35870111)
- the compound inhibits the reaction [isobavachalcone results in increased negative regulation of superoxide dismutase activity], in Hep G2 Cells (PMID 38581191)
- the compound inhibits the reaction [[Polystyrenes results in increased abundance of Microplastics] which results in increased negative regulation of superoxide dismutase activity], in Kidney, Kidney Tubules, Epithelial Cells, Cell Line (PMID 39532264)
- the compound inhibits the reaction [Acetaldehyde results in increased positive regulation of autophagosome assembly], in Hep G2 Cells (PMID 35595033)
- the compound inhibits the reaction [Ethanol results in increased positive regulation of autophagosome assembly], in Hep G2 Cells (PMID 35595033)
- the compound inhibits the reaction [Butylated Hydroxyanisole results in increased positive regulation of cell death], in Human Umbilical Vein Endothelial Cells (PMID 38657941)
- the compound promotes the reaction [BGN mRNA alternative form promotes the reaction [[Antineoplastic Agents, Immunological results in decreased susceptibility to Antineoplastic Agents, Immunological] which results in increased positive regulation of cell population proliferation]], in Mammary Glands, Human, Cell Line, Tumor (PMID 35234341)
- the compound inhibits the reaction [[Air Pollutants results in increased abundance of Particulate Matter] which results in increased positive regulation of ferroptosis], in Neural Stem Cells, Cell Line, Tumor (PMID 35608139)
- the compound inhibits the reaction [Antimony results in increased positive regulation of ferroptosis], in Kidney Cortex, Kidney Tubules, Proximal, Epithelial Cells, Cell Line (PMID 38097005)
- the compound inhibits the reaction [Phosphorus analog results in increased positive regulation of ferroptosis], in Placenta, Extravillous Trophoblasts, Cell Line (PMID 38653377)
- the compound inhibits the reaction [Polymyxin B results in increased positive regulation of ferroptosis], in Kidney, Cell Line (PMID 37088170)
- the compound inhibits the reaction [bisphenol A results in increased positive regulation of lipid catabolic process], in Placenta, Chorionic Villi, Extravillous Trophoblasts, Cell Line (PMID 38103660)
- the compound inhibits the reaction [Butylated Hydroxyanisole results in increased positive regulation of lipid catabolic process], in Human Umbilical Vein Endothelial Cells (PMID 38657941)
- the compound inhibits the reaction [isobavachalcone results in increased positive regulation of lipid catabolic process], in Hep G2 Cells (PMID 38581191)
- the compound inhibits the reaction [Polymyxin B results in increased positive regulation of lipid catabolic process], in Kidney, Cell Line (PMID 37088170)
- the compound inhibits the reaction [[Polystyrenes results in increased abundance of Microplastics] which results in increased positive regulation of lipid catabolic process], in Kidney, Kidney Tubules, Epithelial Cells, Cell Line (PMID 39532264)
- TFEB protein promotes the reaction [the compound inhibits the reaction [Butylated Hydroxyanisole results in increased positive regulation of lipid catabolic process]], in Human Umbilical Vein Endothelial Cells (PMID 38657941)
- the compound inhibits the reaction [isobavachalcone results in increased positive regulation of mitochondrial depolarization], in Hep G2 Cells, Mitochondrial Membranes (PMID 38581191)
- the compound inhibits the reaction [1,3-dichloro-2-propanol results in increased positive regulation of reactive oxygen species biosynthetic process], in Hep G2 Cells (PMID 35870111)
- the compound inhibits the reaction [Acetaldehyde results in increased positive regulation of reactive oxygen species biosynthetic process], in Hep G2 Cells (PMID 35595033)
- the compound inhibits the reaction [Acetaldehyde results in increased positive regulation of reactive oxygen species biosynthetic process], in Hepatocytes, Cell Line (PMID 35595033)
- the compound inhibits the reaction [Ethanol results in increased positive regulation of reactive oxygen species biosynthetic process], in Hep G2 Cells (PMID 35595033)
- the compound inhibits the reaction [Ethanol results in increased positive regulation of reactive oxygen species biosynthetic process], in Hepatocytes, Cell Line (PMID 35595033)
- the compound inhibits the reaction [isobavachalcone results in increased positive regulation of reactive oxygen species biosynthetic process], in Hep G2 Cells (PMID 38581191)
- the compound inhibits the reaction [[Polystyrenes results in increased abundance of Microplastics] which results in increased positive regulation of reactive oxygen species biosynthetic process], in Kidney, Kidney Tubules, Epithelial Cells, Cell Line (PMID 39532264)
- the compound analog inhibits the reaction [[Auranofin results in increased reactive oxygen species metabolic process] which results in increased abundance of Reactive Oxygen Species], in Epithelial Cells, Tumor Cells, Cultured, Spheroids, Cellular (PMID 38636790)
- [the compound co-treated with 7,8-Dihydro-7,8-dihydroxybenzo(a)pyrene 9,10-oxide] affects reactive oxygen species metabolic process, in Neurons, Cell Line, Tumor (PMID 36450496)
- [[the compound co-treated with 7,8-Dihydro-7,8-dihydroxybenzo(a)pyrene 9,10-oxide] affects reactive oxygen species metabolic process] which results in increased abundance of Reactive Oxygen Species, in Neurons, Cell Line, Tumor (PMID 36450496)
- the compound inhibits the reaction [[7,8-Dihydro-7,8-dihydroxybenzo(a)pyrene 9,10-oxide affects reactive oxygen species metabolic process] which results in increased abundance of Malondialdehyde], in Neurons, Cell Line, Tumor (PMID 36450496)
- the compound inhibits the reaction [[7,8-Dihydro-7,8-dihydroxybenzo(a)pyrene 9,10-oxide affects reactive oxygen species metabolic process] which results in increased abundance of Reactive Oxygen Species], in Neurons, Cell Line, Tumor (PMID 36450496)
- the compound inhibits the reaction [[bisphenol A affects reactive oxygen species metabolic process] which results in increased abundance of Reactive Oxygen Species], in Trophoblasts, Cell Line, Transformed (PMID 38326183)
- the compound inhibits the reaction [[Cisplatin affects reactive oxygen species metabolic process] which results in increased abundance of Reactive Oxygen Species], in Granulosa Cells, Cell Line, Tumor (PMID 38056807)
- the compound inhibits the reaction [[darolutamide results in increased reactive oxygen species metabolic process] which results in increased abundance of Reactive Oxygen Species], in Prostate, Cell Line, Tumor (PMID 39309439)
- the compound inhibits the reaction [[erastin affects reactive oxygen species metabolic process] which results in increased abundance of Reactive Oxygen Species], in Lens, Crystalline, Epithelial Cells, Cell Line (PMID 37648051)
- the compound inhibits the reaction [[erastin results in increased reactive oxygen species metabolic process] which results in increased abundance of Reactive Oxygen Species], in Prostate, Cell Line, Tumor (PMID 39309439)
- the compound inhibits the reaction [[evodiamine results in increased reactive oxygen species metabolic process] which results in increased abundance of Reactive Oxygen Species], in PC-3 Cells, Intracellular Space (PMID 37611839)
- the compound inhibits the reaction [[lipopolysaccharide, E coli O55-B5 results in increased reactive oxygen species metabolic process] which results in increased abundance of Reactive Oxygen Species], in Bronchi, Cell Line, Transformed (PMID 38454815)
- the compound inhibits the reaction [[[Ropivacaine co-treated with Cisplatin] results in increased reactive oxygen species metabolic process] which results in increased abundance of Reactive Oxygen Species], in Colon, Cell Line, Tumor (PMID 39053794)
- the compound inhibits the reaction [[[Ropivacaine results in increased susceptibility to Cisplatin] which results in increased reactive oxygen species metabolic process] which results in increased abundance of Reactive Oxygen Species], in Colon, Cell Line, Tumor (PMID 39053794)
- the compound inhibits the reaction [sinpeinine A results in increased reactive oxygen species metabolic process], in HT29 Cells (PMID 39551424)
- the compound inhibits the reaction [sinpeinine A results in increased reactive oxygen species metabolic process], in HCT116 Cells (PMID 39551424)
- the compound inhibits the reaction [[sodium arsenite affects reactive oxygen species metabolic process] which results in increased abundance of Reactive Oxygen Species], in Fetus, Hepatocytes, Cell Line (PMID 32593899)
- the compound inhibits the reaction [[[sodium arsenite results in increased abundance of Arsenic] which results in increased reactive oxygen species metabolic process] which results in increased abundance of Reactive Oxygen Species], in Kidney, Cell Line, Transformed (PMID 37879473)
- the compound inhibits the reaction [[Trabectedin affects reactive oxygen species metabolic process] which results in increased abundance of Reactive Oxygen Species], in A549 Cells (PMID 36396105)
- the compound inhibits the reaction [[Antimony Potassium Tartrate results in increased abundance of Antimony] which affects regulation of mitochondrial membrane potential], in PC12 Cells, Mitochondria (PMID 39954839)
- the compound inhibits the reaction [erastin affects regulation of mitochondrial membrane potential], in Lens, Crystalline, Epithelial Cells, Cell Line, Mitochondria (PMID 37648051)
- the compound inhibits the reaction [Paraquat affects regulation of mitochondrial membrane potential], in A549 Cells, Mitochondria (PMID 37507096)
- [the compound co-treated with 7,8-Dihydro-7,8-dihydroxybenzo(a)pyrene 9,10-oxide] results in decreased superoxide dismutase activity, in Neurons, Cell Line, Tumor (PMID 36450496)
- the compound inhibits the reaction [1-nitropyrene results in decreased superoxide dismutase activity], in Trophoblasts, Cell Line, Transformed (PMID 37993079)
- the compound inhibits the reaction [1-nitropyrene results in decreased superoxide dismutase activity], in Placenta, Cell Line, Tumor (PMID 37993079)
- the compound inhibits the reaction [7,8-Dihydro-7,8-dihydroxybenzo(a)pyrene 9,10-oxide results in decreased superoxide dismutase activity], in Neurons, Cell Line, Tumor (PMID 36450496)
- the compound inhibits the reaction [[Antimony Potassium Tartrate results in increased abundance of Antimony] which results in decreased superoxide dismutase activity], in PC12 Cells (PMID 39954839)
- the compound inhibits the reaction [[sodium arsenite results in increased abundance of Arsenic] which results in decreased superoxide dismutase activity], in Kidney, Cell Line, Transformed (PMID 37879473)
- the compound inhibits the reaction [[Valproic Acid affects triglyceride metabolic process] which results in increased abundance of Triglycerides], in Hep G2 Cells (PMID 39147356)
- the compound inhibits the reaction [1-nitropyrene results in decreased tube formation], in Trophoblasts, Cell Line, Transformed (PMID 37993079)
- the compound inhibits the reaction [1-nitropyrene results in decreased tube formation], in Placenta, Cell Line, Tumor (PMID 37993079)
- the compound inhibits the reaction [1-nitropyrene results in decreased wound healing, spreading of cells], in Trophoblasts, Cell Line, Transformed (PMID 37993079)
- the compound inhibits the reaction [1-nitropyrene results in decreased wound healing, spreading of cells], in Placenta, Cell Line, Tumor (PMID 37993079)

Compound: ferrostatin-1 (MeSH C573944)
